bis(4-nitrophenyl)phosphate
Sus scrofa, Comparative Toxicogenomics Database, MeSH C002887

Effects on cell and tissue processes:
- bis(4-nitrophenyl)phosphate results in decreased chlorinated hydrocarbon catabolic process, in Microsomes, Liver (PMID 28647665)
- [bis(4-nitrophenyl)phosphate results in decreased chlorinated hydrocarbon catabolic process] which results in decreased hydrolysis of Fluorescent Dyes, in Microsomes, Liver (PMID 28647665)
